# Pyraclofos
KEGG compound C18406

## Properties
- Formula: C14H18ClN2O3PS
- Exact mass: 360.0464
- Mol weight: 360.80

## Classification
- Pesticides > Pesticides > Insecticides > Organophosphorus insecticides

## Cross-references
- CAS: 77458-01-6
- PubChem: 124489080
- ChEBI: 38876
